EC 4.4.1.5: lactoylglutathione lyase (BRENDA) (part 7 of 9)
Reaction: (R)-S-lactoylglutathione = glutathione + 2-oxopropanal

Protein in Neisseria meningitidis: studied in [Sukdeo 2004, Honek 2014]; gloA (P0A0T3) [Sukdeo 2008]
Natural substrates and products in Neisseria meningitidis: methylglyoxal + glutathione <=> (R)-S-lactoylglutathione (first step in the glyoxalase system, detoxification of methylglyoxal) [Sukdeo 2008]; the glyoxalase system is an ubiquitous pathway for the detoxification of highly reactive ketoaldehydes [Sukdeo 2008]; glutathione + methylglyoxal -> (R)-S-lactoylglutathione [Honek 2014]
Substrates and products in Neisseria meningitidis: (R)-S-lactoylglutathione -> glutathione + methylglyoxal [Sukdeo 2004]; glutathione + methylglyoxal -> S-lactoylglutathione [Sukdeo 2004]; glutathione + methylglyoxal -> (R)-S-lactoylglutathione (the reverse reaction from the hemithioacetate intermediate proceeds non-enzymatically) [Honek 2014]
Metals and ions in Neisseria meningitidis: Cd2+ (in decreasing order of activation: Ni2+, Co2+, Cd2+, Mn2+, Zn2+) [Sukdeo 2004]; Cd2+ (increased enzyme activity) [Sukdeo 2004]; Co2+ (in decreasing order of activation: Ni2+, Co2+, Cd2+, Mn2+, Zn2+) [Sukdeo 2004]; Co2+ (increased enzyme activity) [Sukdeo 2004]; Mn2+ (in decreasing order of activation: Ni2+, Co2+, Cd2+, Mn2+, Zn2+) [Sukdeo 2004]; Mn2+ (increased enzyme activity) [Sukdeo 2004]; Mg2+, Ca2+, Zn2+ no increase in enzyme activity [Sukdeo 2004]; Ni2+ (in decreasing order of activation: Ni2+, Co2+, Cd2+, Mn2+, Zn2+) [Sukdeo 2004]; Ni2+ (increased enzyme activity) [Sukdeo 2004]; Zn2+ (in decreasing order of activation: Ni2+, Co2+, Cd2+, Mn2+, Zn2+) [Sukdeo 2004]; Co2+ (activated by Ni2+ and Co2+) [Sukdeo 2008]; Co2+ (activation of gly I) [Sukdeo 2008]; not activated by Zn2+ [Sukdeo 2008]; Ni2+ (activated by Ni2+ and Co2+) [Sukdeo 2008]; Ni2+ (activation of gly I) [Sukdeo 2008]; Zn2+ (Zn2+ -activation class) [Honek 2014]
Inhibitors (-) in Neisseria meningitidis: Zn2+ (inactivation of gly I) [Sukdeo 2008]
KM in Neisseria meningitidis: 0.028 mM for (R)-S-lactoylglutathione (pH 7.0, 0.5 mM CoCl2) [Sukdeo 2004]; 0.028 mM for methylglyoxal (presence of Co2+, pH 7.0) [Sukdeo 2004]; 0.045 mM for (R)-S-lactoylglutathione (pH 7.0, 0.5 mM NiCl2) [Sukdeo 2004]; 0.045 mM for methylglyoxal (presence of Ni2+, pH 7.0) [Sukdeo 2004]
kcat in Neisseria meningitidis: 146 s-1 for methylglyoxal (presence of Co2+, pH 7.0) [Sukdeo 2004]; 204 s-1 for methylglyoxal (presence of Ni2+, pH 7.0) [Sukdeo 2004]
Specific activity in Neisseria meningitidis: 279 µmol/min/mg (presence of Co2+, pH 7.0) [Sukdeo 2004]; 390 µmol/min/mg (micromol/min/mg protein, Vmax (R)-S-lactoylglutathione, pH 7.0, 0.5 mM NiCl2, 279 micromol/min/mg protein Vmax (R)-S-lactoylglutathione, pH 7.0, 0.5 mM CoCl2) [Sukdeo 2004]; 390 µmol/min/mg (presence of Ni2+, pH 7.0) [Sukdeo 2004]
Localisation in Neisseria meningitidis: cytosol [Sukdeo 2008]
Subunits in Neisseria meningitidis: x * 15669, electrospray ionization mass spectrometry, x * 15669, calculated [Sukdeo 2004]
Molecular weight in Neisseria meningitidis: 15669 Da (x * 15669, electrospray ionization mass spectrometry, x * 15669, calculated) [Sukdeo 2004]; 15670 Da (electrospray ionization mass spectrometry) [Sukdeo 2004]
Cloning in Neisseria meningitidis: expression in Escherichia coli [Sukdeo 2004]
Purification in Neisseria meningitidis: recombinant enzyme [Sukdeo 2004]
Names used in Neisseria meningitidis: GLXI [Sukdeo 2004, Sukdeo 2008, Honek 2014]; glyoxalase I [Sukdeo 2008, Honek 2014]; Glo1 [Honek 2014]; GloA [Honek 2014]; S-D-lactoylglutathione methylglyoxal lyase (isomerizing) [Honek 2014]

Protein in Oryza sativa Japonica Group: GLYI-11 (Q948T6) (L. Japonica) [Usui 2001]; GLYI-11 (Q948T6) (subsp. japonica, gene GLX-I or LOC_Os08g09250) [Mustafiz 2014]
Natural substrates and products in Oryza sativa Japonica Group: glutathione-methylglyoxal hemithioacetal -> (R)-S-lactoylglutathione (glutathione-methylglyoxal hemithioacetal is formed non-enzymatically from methylglyoxal and glutathione) [Usui 2001]; glutathione + methylglyoxal <=> (R)-S-lactoylglutathione [Mustafiz 2014]
Substrates and products in Oryza sativa Japonica Group: (R)-S-lactoylglutathione <=> glutathione + methylglyoxal [Mustafiz 2014]
Metals and ions in Oryza sativa Japonica Group: Co2+ (results in about 25% of the activity with Ni2+) [Mustafiz 2014]; Mg2+ (only slight activation) [Mustafiz 2014]; no activating effect by Zn2+, Ca2+, Fe2+, and Mn2+ [Mustafiz 2014]; Ni2+ (dependent on, required for activity, Glu145 and Glu209 are involved in Ni2+ binding, Glu78 is not involved, the monomeric enzyme possesses a single Ni2+ coordination site despite containing two GLY I domains, 0.052 mol/mol enzyme for the recombinant enzyme expressed in Escherichia coli, and 1.258 mol/mol enzyme after exogenous addition of Ni2+) [Mustafiz 2014]
Inhibitors (-) in Oryza sativa Japonica Group: EDTA (strong inhibition) [Mustafiz 2014]
KM in Oryza sativa Japonica Group: 7.6 mM for glutathione-methylglyoxal hemithioacetal (25°C, pH 7.0, native Glb33) [Usui 2001]; 11 mM for glutathione-methylglyoxal hemithioacetal (25°C, pH 7.0, recombinant Glb33) [Usui 2001]; 0.0998 mM for (R)-S-lactoylglutathione (recombinant enzyme, pH 7.2, temperature not specified in the publication) [Mustafiz 2014]
kcat in Oryza sativa Japonica Group: 70.96 s-1 for (R)-S-lactoylglutathione (recombinant enzyme, pH 7.2, temperature not specified in the publication) [Mustafiz 2014]
kcat/KM in Oryza sativa Japonica Group: 7100 mM-1 s-1 for (R)-S-lactoylglutathione (recombinant enzyme, pH 7.2, temperature not specified in the publication) [Mustafiz 2014]
Specific activity in Oryza sativa Japonica Group: 8.3 µmol/min/mg (purified recombinant enzyme without metal ion, pH 7.2, temperature not specified in the publication) [Mustafiz 2014]; 120 µmol/min/mg (purified recombinant enzyme with Ni2+ addition, pH 7.2, temperature not specified in the publication) [Mustafiz 2014]
Function in Oryza sativa Japonica Group: metabolism (the glyoxalase system constitutes the major pathway for the detoxification of metabolically produced cytotoxin methylglyoxal into a non-toxic metabolite D-lactate) [Mustafiz 2014]; homology-based structural modeling, overview [Mustafiz 2014]
Expression in Oryza sativa Japonica Group: up-regulated (the enzyme is highly substrate-inducible) [Mustafiz 2014]
Source tissue in Oryza sativa Japonica Group: leaf [Mustafiz 2014]
Variants in Oryza sativa Japonica Group: E145Q (the mutant shows altered thermodynamic parameters for Ni2+ ion binding compared to the wild-type enzyme) [Mustafiz 2014]; E209D (inactive mutant) [Mustafiz 2014]; E78Q (the mutant shows altered thermodynamic parameters for Ni2+ ion binding compared to the wild-type enzyme) [Mustafiz 2014]
Subunits in Oryza sativa Japonica Group: x * 33000, SDS-PAGE, native and recombinant Glb33 [Usui 2001]; monomer (1 * 36000, recombinant enzyme, SDS-PAGE) [Mustafiz 2014]; homology-based structural modeling, overview [Mustafiz 2014]
Molecular weight in Oryza sativa Japonica Group: 33000 Da (x * 33000, SDS-PAGE, native and recombinant Glb33) [Usui 2001]; 34900 Da (recombinant enzyme, gel filtration) [Mustafiz 2014]; 36000 Da (1 * 36000, recombinant enzyme, SDS-PAGE) [Mustafiz 2014]
pH optimum in Oryza sativa Japonica Group: 7.2-7.3 [Mustafiz 2014]
pH range in Oryza sativa Japonica Group: 5.5-8 (high activity at, recombinant enzyme) [Mustafiz 2014]
Cloning in Oryza sativa Japonica Group: cloning of cDNA, expression in Escherichia coli [Usui 2001]; gene GLX-I or LOC_Os08g09250, functional complementation of Saccaromyces cerevisiae GLY I mutant DELTAGLO I, heterologous expression in Escherichia coli and Nicotiana tabacum resulting in improved adaptation to various abiotic stresses caused by increased scavenging of methylglyoxal, lower Na+/K+ ratio and maintenance of reduced glutathione levels in the hosts [Mustafiz 2014]
Purification in Oryza sativa Japonica Group: native and recombinant glyoxalase I [Usui 2001]
Names used in Oryza sativa Japonica Group: Glb33 [Usui 2001]; Gly I [Mustafiz 2014]; glyoxalase I [Mustafiz 2014]; OsGLYI-11.2 [Mustafiz 2014]

Protein in Aloe vera: studied in [Norton 1990, Yadav 2008]
Natural substrates and products in Aloe vera: methylglyoxal + glutathione <=> (R)-S-lactoylglutathione (first step in the glyoxalase system) [Yadav 2008]; the glyoxalase system is an ubiquitous pathway for the detoxification of highly reactive ketoaldehydes [Yadav 2008]
Substrates and products in Aloe vera: glutathione + methylglyoxal -> S-lactoylglutathione [Norton 1990]; glutathione-methylglyoxal hemithioacetal -> (R)-S-lactoylglutathione [Norton 1990]; glutathione + methylglyoxal -> S-D-lactoylglutathione [Yadav 2008]; methylglyoxal + glutathione -> S-((R)-lactoyl)glutathione (non-enzymatic formation of hemithioacteal as substrate for gly I) [Yadav 2008]
Cofactors in Aloe vera: glutathione [Yadav 2008]
Metals and ions in Aloe vera: Ca2+ (activation of gly I) [Yadav 2008]; Zn2+ (binding affinity) [Yadav 2008]
Activators (+) in Aloe vera: not only light but a number of other exogenous factors, such as hypoxia, temperature shock, and water stress, transduce their signal through Ca2+ that binds specific target proteins, including kinases, which in turn can activate gly I [Yadav 2008]; spermidine (gly I) [Yadav 2008]
Inhibitors (-) in Aloe vera: EDTA (1 mM) [Norton 1990]; octyl-S-glutathione [Norton 1990]
KM in Aloe vera: 1.4 mM for glutathione-methylglyoxal hemithioacetal [Norton 1990]; 1.4 mM for methylglyoxal (for the hemithioacetal as substrate) [Yadav 2008]
Specific activity in Aloe vera: 200 µmol/min/mg [Norton 1990]
Localisation in Aloe vera: cytosol [Yadav 2008]; membrane (associated) [Yadav 2008]; mitochondrion [Yadav 2008]
Source tissue in Aloe vera: rind (green) [Norton 1990]; gly I is present in all types of cells and tissues [Yadav 2008]; phloem [Yadav 2008]; sieve cell [Yadav 2008]
Subunits in Aloe vera: monomer (1 * 44000, SDS-PAGE) [Norton 1990]; monomer (1 * 44000) [Yadav 2008]; monomer (Aloe vera gly I) [Yadav 2008]
Molecular weight in Aloe vera: 44000 Da (gel filtration) [Norton 1990]; 44000 Da [Yadav 2008]; 44000 Da (enzyme is a monomer) [Yadav 2008]
pI in Aloe vera: 7.8 [Yadav 2008]
Names used in Aloe vera: glyoxalase I [Yadav 2008]; lactoylglutathione methylglyoxal lyase [Yadav 2008]

Protein in Triticum aestivum: studied in [Deswal 1998]; lgul (Q9XGF2) (wheat bran) [Johansen 2000]; wheat [Yadav 2008]; cultivar Sumai 3 [Lin 2010]
Natural substrates and products in Triticum aestivum: glutathione-methylglyoxal hemithioacetal -> (R)-S-lactoylglutathione (glutathione-methylglyoxal hemithioacetal is formed non-enzymatically from methylglyoxal and glutathione) [Johansen 2000]; methylglyoxal + glutathione <=> (R)-S-lactoylglutathione (first step in the glyoxalase system) [Yadav 2008]; the glyoxalase system is an ubiquitous pathway for the detoxification of highly reactive ketoaldehydes [Yadav 2008]
Substrates and products in Triticum aestivum: methylglyoxal + glutathione -> (R)-S-lactoylglutathione [Lin 2010]
Cofactors in Triticum aestivum: glutathione [Yadav 2008, Lin 2010]
Metals and ions in Triticum aestivum: Ca2+ (activation of gly I) [Yadav 2008]; Zn2+ (binding affinity) [Yadav 2008]
Activators (+) in Triticum aestivum: not only light but a number of other exogenous factors, such as hypoxia, temperature shock, and water stress, transduce their signal through Ca2+ that binds specific target proteins, including kinases, which in turn can activate gly I [Yadav 2008]; spermidine [Yadav 2008]
Expression in Triticum aestivum: up-regulated (Gly I expression is induced by the inoculation of Fusarium graminearum in wheat spikes, the magnitude of Gly I mRNAs enhances significantly about twofold in 100 mM NaCl, however, with the increase of NaCl concentration to 150 and 500 mM, the Gly I mRNAs decrease to the similar level as control. When treated with ZnCl2, the mRNA level of Gly I in leaves increases gradually with the increase of ZnCl2 concentration) [Lin 2010]
Localisation in Triticum aestivum: cytosol [Yadav 2008]; membrane (associated) [Yadav 2008]; mitochondrion [Yadav 2008]
Source tissue in Triticum aestivum: gly I is present in all types of cells and tissues [Yadav 2008]; phloem [Yadav 2008]; sieve cell [Yadav 2008]
Subunits in Triticum aestivum: monomer (1 * 37000, SDS-PAGE) [Johansen 2000]; monomer (1 * 37000) [Yadav 2008]
Molecular weight in Triticum aestivum: 37000 Da (1 * 37000, SDS-PAGE) [Johansen 2000]; 37000 Da [Yadav 2008]; 37000 Da (Triticum aestivum gly I enzyme is a monomer) [Yadav 2008]; 32500 Da (calculated from amino acid sequence) [Lin 2010]
pI in Triticum aestivum: plant gly I ranges from 4.7-5.1 [Yadav 2008]; 5.4 (calculated from amino acid sequence) [Lin 2010]
Cloning in Triticum aestivum: expressed in tobacco leaves via Agrobacterium tumefaciens infection [Lin 2010]
Names used in Triticum aestivum: glyoxalase I [Yadav 2008, Lin 2010]; lactoylglutathione methylglyoxal lyase [Yadav 2008]; S-D-lactoylglutathione:methylglyoxal lyase [Lin 2010]

Protein in Bos taurus: studied in [Shih 1997, Lupidi 2001a, Lupidi 2001b]
Natural substrates and products in Bos taurus: glutathione-methylglyoxal hemithioacetal -> (R)-S-lactoylglutathione (glutathione-methylglyoxal hemithioacetal is formed non-enzymatically from methylglyoxal and glutathione) [Lupidi 2001a, Lupidi 2001b]
Metals and ions in Bos taurus: Mg2+ (incubation of the Zn2+ depleted apoenzyme with Mg2+ restores 50% of the enzyme activity) [Lupidi 2001a]; Zn2+ (1 mol Zn2+ per subunit) [Lupidi 2001a]
Inhibitors (-) in Bos taurus: 1,10-phenanthroline (2 mM, approx. 50% inactivation after 10 min, almost complete inhibition after 180 min) [Lupidi 2001a]; 2,6-pyridindicarboxylic acid (2 mM, approx. 50% inactivation after 10 min, almost complete inhibition after 180 min) [Lupidi 2001a]; EDTA (0.1 mM, approx. 50% inactivation after 50 min, approx. 80% inhibition after 250 min) [Lupidi 2001a]; S-bromobenzylglutathione [Lupidi 2001a]; S-p-nitrobenzylglutathione [Lupidi 2001a]; 1-ethyl-3-(3-dimethylaminopropyl) carbodiimide (10 mM, 65% inhibition) [Lupidi 2001b]; 2,3-Butanedione (time and concentration dependent inactivation) [Lupidi 2001b]; 2,4,6-trinnitrobenzenesulphonic acid (2 mM, 60% inhibition) [Lupidi 2001b]; diethyldicarbonate (2 mM, complete inhibition) [Lupidi 2001b]; N-bromsuccinimide (0.0032 mM, 35% inhibition) [Lupidi 2001b]; p-hydroxymercuribenzene sulfonate (1 mM, 64% inhibition) [Lupidi 2001b]; Phenylglyoxal [Lupidi 2001b]; S-hexylglutathione (competitive inhibition) [Lupidi 2001b]; Tetranitromethane (2 mM, 30% inhibition) [Lupidi 2001b]
Ki in Bos taurus: 0.021 mM for S-bromobenzylglutathione [Lupidi 2001a]; 0.032 mM for S-p-nitrobenzylglutathione [Lupidi 2001a]; 0.4 mM for Phenylglyoxal [Lupidi 2001b]; 4.1 mM for 2,3-Butanedione [Lupidi 2001b]
KM in Bos taurus: reaction will be diffusion-limited under subsaturating conditions [Shih 1997]; 0.29 mM for glutathione-methylglyoxal hemithioacetal [Lupidi 2001a]
Specific activity in Bos taurus: 425 µmol/min/mg [Lupidi 2001a]
Source tissue in Bos taurus: erythrocyte [Shih 1997]
Subunits in Bos taurus: dimer (2 * 22000, SDS-PAGE) [Lupidi 2001a]
Molecular weight in Bos taurus: 22000 Da (2 * 22000, SDS-PAGE) [Lupidi 2001a]; 44000 Da (gel filtration) [Lupidi 2001a]
Purification in Bos taurus: 60°C, DEAE-52 cellulose, S-hexylglutathione Sepharose 6 B affinity, gel filtraton [Lupidi 2001a]
Names used in Bos taurus: glyoxalase I [Lupidi 2001a, Lupidi 2001b]

Protein in Ovis aries: studied in [vander Jagt 1989, Uotila 1975, Shih 1997]
Reaction and mechanism in Ovis aries: (R)-S-lactoylglutathione = glutathione + 2-oxopropanal (mechanism) [vander Jagt 1989]
Substrates and products in Ovis aries: glutathione + methylglyoxal -> S-lactoylglutathione [vander Jagt 1989, Uotila 1975, Shih 1997]; activity with glutathione analogs [vander Jagt 1989]; glutathione + glyoxal -> S-glycolylglutathione [Uotila 1975]; glutathione + hydroxypyruvaldehyde -> ? [Uotila 1975]; glutathione + kethoxal -> ? [Uotila 1975]; glutathione + phenylglyoxal -> S-mandeloylglutathione [Uotila 1975]
Metals and ions in Ovis aries: Zn2+ (metalloenzyme with one Zn2+ per subunit) [vander Jagt 1989]; Ca2+ (activates apoenzyme) [Uotila 1975]; Co2+ (reactivates apoenzyme) [Uotila 1975]; Mg2+ (activates apoenzyme) [Uotila 1975]; Mn2+ (activates apoenzyme) [Uotila 1975]; Ni2+ (activates apoenzyme) [Uotila 1975]; Zn2+ (reactivates apoenzyme) [Uotila 1975]
Inhibitors (-) in Ovis aries: 1,10-phenanthroline [Uotila 1975]; 2,2'-dipyridyl [Uotila 1975]; Chelex-100 [Uotila 1975]; EDTA [Uotila 1975]; EGTA [Uotila 1975]; formaldehyde [Uotila 1975]
KM in Ovis aries: 0.078 mM for methylglyoxal [Uotila 1975]; 0.113 mM for Phenylglyoxal [Uotila 1975]; reaction will be diffusion-limited under subsaturating conditions [Shih 1997]
Source tissue in Ovis aries: erythrocyte [vander Jagt 1989, Shih 1997]; liver [vander Jagt 1989, Uotila 1975]
Molecular weight in Ovis aries: 45900 Da (gel filtration) [Uotila 1975]
pH optimum in Ovis aries: 5.5-7.5 [Uotila 1975]
Stability in Ovis aries: native enzyme is fully stable in dialysis in contrast to the metal-free enzyme [Uotila 1975]
Storage in Ovis aries: 0°C or -70°C, native enzyme loses 0-10% of activity, metal-free enzyme loses 30-40% of activity during 40 days [Uotila 1975]

Protein in Clostridium acetobutylicum: studied in [Honek 2014]; CA_C2192 (Q97H22) (gene clo glxI) [Suttisansanee 2011]
Natural substrates and products in Clostridium acetobutylicum: glutathione + methylglyoxal -> (R)-S-lactoylglutathione [Honek 2014]
Substrates and products in Clostridium acetobutylicum: glutathione + methylglyoxal -> (R)-S-lactoylglutathione (the reverse reaction from the hemithioacetate intermediate proceeds non-enzymatically) [Honek 2014]; the calculated longer-range electrostatic attractive potential for the enzyme is centred between and above the two active sites, suggesting a possible approach trajectory for the substrate targeted initially to a position above the two active sites followed by migration to one of the two active sites allowing for enzymatic reaction [Honek 2014]
Metals and ions in Clostridium acetobutylicum: no activation by Zn2+, trigonal bipyramidal geometry of the inactive Zn2+ -bound enzyme. The octahedral metal ligand geometry appears to be mechanistically quintessential to Glo1 enzymatic activity, regardless of the Glo1 metal-activation class [Honek 2014]; Ni2+ (required for activity, dependent on, Ni2+ -activation class, the active Ni2+ -bound enzyme has an octahedral geometry) [Honek 2014]; Cd2+ (activates 5% compared to Ni2+) [Suttisansanee 2011]; Co2+ (activates 40% compared to Ni2+) [Suttisansanee 2011]; Mn2+ (activates 5% compared to Ni2+) [Suttisansanee 2011]; no activation by Zn2+, poor activity with Ca2+ and Mg2+, the active site geometry of the Ni2/Co2-activated enzyme forms an octahedral coordination with one metal atom, two water molecules, and four metal-binding ligands, while the inactive Zn2-bound enzyme form possesses a trigonal bipyramidal geometry with only one water molecule liganded to the metal center [Suttisansanee 2011]; Ni2+ (required, best divalent metal ion) [Suttisansanee 2011]
Activators (+) in Clostridium acetobutylicum: the octahedral metal ligand geometry appears to be mechanistically quintessential to Glo1 enzymatic activity, regardless of the Glo1 metal-activation class [Honek 2014]
Function in Clostridium acetobutylicum: metabolism (the glyoxalase system catalyzes the conversion of toxic, metabolically produced 2-oxoaldehydes, such as methylglyoxal, into their corresponding nontoxic 2-hydroxycarboxylic acids, leading to detoxification of these cellular metabolites) [Suttisansanee 2011]; physiological function (the glyoxalase system catalyzes the conversion of toxic, metabolically produced 2-oxoaldehydes, such as methylglyoxal, into their corresponding nontoxic 2-hydroxycarboxylic acids, leading to detoxification of these cellular metabolites) [Suttisansanee 2011]
Subunits in Clostridium acetobutylicum: dimer (quaternary-structure arrangement analysis, overview) [Honek 2014]; dimer (2 * 15818, His6-tagged enzyme, sequence calculation, the enzyme forms two active sites, each within single subunits) [Suttisansanee 2011]
Molecular weight in Clostridium acetobutylicum: 15818 Da (2 * 15818, His6-tagged enzyme, sequence calculation, the enzyme forms two active sites, each within single subunits) [Suttisansanee 2011]
pI in Clostridium acetobutylicum: 6.5 (His6-tagged enzyme, sequence calculation) [Suttisansanee 2011]
Crystal structure in Clostridium acetobutylicum: the initial high-throughput X-ray structure containing Zn2+ bound in the two active sites shows a trigonal bipyramidal geometry, inactive Zn2+ -bound enzyme, whereas the active Ni2+ -bound enzyme has an octahedral geometry [Honek 2014]; purified recombinant His6-tagged enzyme with bound Zn2+ or Ni2+, sitting drop vapor diffusion, in 20% v/v isopropyl alcohol and 30% w/v PEG3350 in 0.1 M HEPES buffer, pH 7.5, X-ray diffraction structure determination and analysis at 2.45 A and 2.06 A resolution, respectively. The Ni2+-bound non-His-tagged CLO GlxI structure is solved by molecular replacement using the Zn2+-bound structure as search model [Suttisansanee 2011]
Cloning in Clostridium acetobutylicum: gene clo glxI, cloning in Escherichia coli strain DH5alpha, expression of His-tagged enzyme in Escherichia coli strain BL21(DE3) [Suttisansanee 2011]
Purification in Clostridium acetobutylicum: recombinant His-tagged enzyme from Escherichia coli strain BL21(DE3) by nickel affinity chromatography, cleavage og the His-tag by thrombin, and elimination of the tag by benzamidine affinity chromatography [Suttisansanee 2011]
Names used in Clostridium acetobutylicum: Glo1 [Honek 2014]; GloA [Honek 2014]; GLXI [Honek 2014]; glyoxalase I [Honek 2014, Suttisansanee 2011]; S-D-lactoylglutathione methylglyoxal lyase (isomerizing) [Honek 2014]; CLO GlxI [Suttisansanee 2011]; Glx1 [Suttisansanee 2011]

Protein in Sus scrofa: studied in [vander Jagt 1989, Marmstal 1979a, Aronsson 1977, Mannervik 1972, Ekwall 1973, Shih 1997]
Reaction and mechanism in Sus scrofa: (R)-S-lactoylglutathione = glutathione + 2-oxopropanal (mechanism) [vander Jagt 1989]
Substrates and products in Sus scrofa: glutathione + methylglyoxal -> S-lactoylglutathione [vander Jagt 1989, Marmstal 1979a, Aronsson 1977]; activity with glutathione analogs [vander Jagt 1989]; glutathione + phenylglyoxal -> S-mandeloylglutathione [Marmstal 1979a]; glutathione + methylglyoxal -> S-lactoylglutathione (the substrat is the hemithioacetal of methylglyoxal and glutathione) [Mannervik 1972, Shih 1997]; glutathione + methylglyoxal -> S-lactoylglutathione (stereospecifically transfers hydrogen to form S-D-lactoylglutathione from methylglyoxal and glutathione) [Ekwall 1973]
Metals and ions in Sus scrofa: Zn2+ (metalloenzyme with one Zn2+ per subunit) [vander Jagt 1989]; Ca2+ (activates apoenzyme) [Mannervik 1972]; Mg2+ (activates apoenzyme) [Mannervik 1972]; Mn2+ (activates apoenzyme) [Mannervik 1972]
Inhibitors (-) in Sus scrofa: GSH (non-linear inhibition) [Marmstal 1979a]; EDTA [Aronsson 1977]; 1,10-phenanthroline (reactivation by Mg2+, Mn2+ or Ca2+) [Mannervik 1972]; EDTA (reactivation by Mg2+, Mn2+ or Ca2+) [Mannervik 1972]
KM in Sus scrofa: 0.1 mM for Phenylglyoxal [Marmstal 1979a]; 0.21 mM for methylglyoxal [Marmstal 1979a]; reaction will be diffusion-limited under subsaturating conditions [Shih 1997]
kcat in Sus scrofa: 617 s-1 for Phenylglyoxal [Marmstal 1979a]; 983 s-1 for methylglyoxal [Marmstal 1979a]
Specific activity in Sus scrofa: 957 µmol/min/mg [vander Jagt 1989, Aronsson 1977]; 159 µmol/min/mg [Mannervik 1972]
Source tissue in Sus scrofa: erythrocyte [vander Jagt 1989, Aronsson 1977, Mannervik 1972, Ekwall 1973, Shih 1997]
Subunits in Sus scrofa: dimer (2 * 24000, SDS-PAGE) [Aronsson 1977]
Molecular weight in Sus scrofa: 24000 Da (2 * 24000, SDS-PAGE) [Aronsson 1977]; 48000 Da (gel filtration) [Aronsson 1977]; 52000 Da (gel filtration) [Mannervik 1972]
Purification in Sus scrofa: partial [Mannervik 1972]

Protein in Oryza sativa: studied in [Yadav 2008]; cultivar Pokkali [El-Shabrawi 2010]
Natural substrates and products in Oryza sativa: methylglyoxal + glutathione <=> (R)-S-lactoylglutathione (first step in the glyoxalase system) [Yadav 2008]; the glyoxalase system is an ubiquitous pathway for the detoxification of highly reactive ketoaldehydes [Yadav 2008]
Substrates and products in Oryza sativa: methylglyoxal + glutathione -> (R)-S-lactoylglutathione [El-Shabrawi 2010]
Cofactors in Oryza sativa: glutathione [Yadav 2008, El-Shabrawi 2010]
Metals and ions in Oryza sativa: Ca2+ (activation of gly I) [Yadav 2008]; Zn2+ (binding affinity) [Yadav 2008]
Activators (+) in Oryza sativa: not only light but a number of other exogenous factors, such as hypoxia, temperature shock, and water stress, transduce their signal through Ca2+ that binds specific target proteins, including kinases, which in turn can activate gly I [Yadav 2008]; spermidine (gly I) [Yadav 2008]
Inhibitors (-) in Oryza sativa: 1-Naphthaleneacetic acid (activity decreases by approximately 50% during differentiation in Brassica sp. gly I) [Yadav 2008]; benzyladenine (activity decreases by approximately 50% during differentiation in Brassica sp. gly I) [Yadav 2008]; Colchicine (decrease of activity of glyoxalase I) [Yadav 2008]; vinblastine (decrease of activity of glyoxalase I) [Yadav 2008]
KM in Oryza sativa: 0.061 mM for (R)-S-lactoylglutathione [Yadav 2008]
Expression in Oryza sativa: down-regulated (activity of glyoxalase I decreased under NaCl stress, at 48 h of NaCl stress the decrease is maximum) [El-Shabrawi 2010]
Localisation in Oryza sativa: cytosol [Yadav 2008]; membrane (associated) [Yadav 2008]; mitochondrion [Yadav 2008]
Source tissue in Oryza sativa: gly I is present in all types of cells and tissues [Yadav 2008]; phloem [Yadav 2008]; sieve cell [Yadav 2008]
pI in Oryza sativa: 8.1 (mitochondrial form of Oryza sativa gly I) [Yadav 2008]
Names used in Oryza sativa: glyoxalase I [Yadav 2008, El-Shabrawi 2010]; lactoylglutathione methylglyoxal lyase [Yadav 2008]

Protein in Onchocerca volvulus: causative agent of onchocerciasis, GloI expression is induced by oxidative stress [Sommer 2001]
Natural substrates and products in Onchocerca volvulus: glutathione-methylglyoxal hemithioacetal -> (R)-S-lactoylglutathione (glutathione-methylglyoxal hemithioacetal is formed non-enzymatically from methylglyoxal and glutathione) [Sommer 2001]
Substrates and products in Onchocerca volvulus: glutathione + methylglyoxal -> S-D-lactoylglutathione [Sommer 2001]; glutathione + phenylglyoxal -> S-mandeloylglutathione [Sommer 2001]; glutathione-phenylglyoxal hemithioacetal -> ? (glutathione-phenylglyoxal hemithioacetal is formed non-enzymatically from phenylglyoxal and glutathione) [Sommer 2001]
Inhibitors (-) in Onchocerca volvulus: dichlorophen (0.048 mM, 50% inhibition) [Sommer 2001]; formononetin 7-O-glucoside (0.074 mM, 50% inhibition) [Sommer 2001]; oxibendazol (0.11 mM, 50% inhibition) [Sommer 2001]; purpurogallin (0.015 mM, 50% inhibition) [Sommer 2001]; S-hexylglutathione (0.11 mM, 50% inhibition) [Sommer 2001]
KM in Onchocerca volvulus: 0.31 mM for Phenylglyoxal [Sommer 2001]; 0.34 mM for methylglyoxal [Sommer 2001]
kcat in Onchocerca volvulus: 0.53 s-1 for Phenylglyoxal [Sommer 2001]; 11.4 s-1 for methylglyoxal [Sommer 2001]; 81.7 s-1 for Phenylglyoxal [Sommer 2001]
Specific activity in Onchocerca volvulus: 105 µmol/min/mg (towards phenylglyoxal) [Sommer 2001]; 284 µmol/min/mg (towards methylglyoxal) [Sommer 2001]
Subunits in Onchocerca volvulus: dimer (2 * 24000, SDS-PAGE) [Sommer 2001]
Molecular weight in Onchocerca volvulus: 24000 Da (2 * 24000, SDS-PAGE) [Sommer 2001]; 45000 Da (gel filtration) [Sommer 2001]
Cloning in Onchocerca volvulus: expression in Escherichia coli [Sommer 2001]
Purification in Onchocerca volvulus: recombinant glyoxalase I [Sommer 2001]
Names used in Onchocerca volvulus: GloI [Sommer 2001]; glyoxalase I [Sommer 2001]

References:
[vander Jagt 1989] vander Jagt, D.L. The glyoxalase system (1989), Coenzymes and cofactors, Glutathione, Chem. Biochem. Med. Aspects Pt. A (Dolphin D, Poulson R, Avromonic O, eds. ) John Wiley & Sons, New York, 3, 597-641.
[Marmstal 1979a] Marmstal, E.; Aronsson, A.C.; Mannervik, B. Comparison of glyoxalase I purified from yeast (Saccharomyces cerevisiae) with the enzyme from mammalian sources (1979), Biochem. J., 183, 23-30.
[Aronsson 1977] Aronsson, A.C.; Mannervik, B. Characterization of glyoxalase I purified from pig erythrocytes by affinity chromatography (1977), Biochem. J., 165, 503-509.
[Uotila 1975] Uotila, L.; Koivusalo, M. Purification and properties of glyoxalase I from sheep liver (1975), Eur. J. Biochem., 52, 493-503.
[Mannervik 1972] Mannervik, B.; Lindström, L.; Bartfai, T. Partial purification and characterization of glyoxalase I from porcine erythrocytes (1972), Eur. J. Biochem., 29, 276-281.
[Ekwall 1973] Ekwall, K.; Mannervik, B. The stereochemical configuration of the lactoyl group of S-lactoylglutathionine formed by the action of glyoxalase I from porcine erythrocytes and yeast (1973), Biochim. Biophys. Acta, 297, 297-299.
[Deswal 1998] Deswal, R.; Sopory, S.K. Biochemical and immunochemical characterization of Brassica juncea glyoxalase I (1998), Phytochemistry, 49, 2245-2253.
[Shih 1997] Shih, M.J.; Edinger, J.W.; Creighton, D.J. Diffusion-dependent kinetic properties of glyoxalase I and estimates of the steady-state concentrations of glyoxalase-pathway intermediates in glycolyzing erythrocytes (1997), Eur. J. Biochem., 244, 852-857.
[Norton 1990] Norton, S.J.; Talesa, V.; Yuan, W.J.; Principato, G.B. Glyoxalase I and glyoxalase II from Aloe vera: purification, characterization and comparison with animal glyoxalases (1990), Biochem. Int., 22, 411-418.
[Sommer 2001] Sommer, A.; Fischer, P.; Krause, K.; Boettcher, K.; Brophy, P.M.; Walter, R.D.; Liebau, E. A stress-responsive glyoxalase I from the parasitic nematode Onchocerca volvulus (2001), Biochem. J., 353, 445-452.
[Usui 2001] Usui, Y.; Nakase, M.; Hotta, H.; Urisu, A.; Aoki, N.; Kitajima, K.; Matsuda, T. A 33-kDa allergen from rice (Oryza sativa L. Japonica). cDNA cloning, expression, and identification as a novel glyoxalase I (2001), J. Biol. Chem., 276, 11376-11381.
[Johansen 2000] Johansen, K.S.; Svendsen, I.; Rasmussen, S.K. Purification and cloning of the two domain glyoxalase I from wheat bran (2000), Plant Sci., 155, 11-20.
[Lupidi 2001a] Lupidi, G.; Venardi, G.; Bollettini, M.; Marmocchi, F.; Rotilio, G. Purification and partial characterization of glyoxalase I from bovine brain (2001), Prep. Biochem. Biotechnol., 31, 305-316.
[Lupidi 2001b] Lupidi, G.; Bollettini, M.; Venardi, G.; Marmocchi, F.; Rotilio, G. Functional residues on the enzyme active site of glyoxalase I from bovine brain (2001), Prep. Biochem. Biotechnol., 31, 317-329.
[Sukdeo 2004] Sukdeo, N.; Clugston, S.L.; Daub, E.; Honek, J.F. Distinct classes of glyoxalase I: metal specificity of the Yersinia pestis, Pseudomonas aeruginosa and Neisseria meningitidis enzymes (2004), Biochem. J., 384, 111-117.
[Sukdeo 2008] Sukdeo, N.; Honek, J.F. Microbial glyoxalase enzymes: metalloenzymes controlling cellular levels of methylglyoxal (2008), Drug Metabol. Drug Interact., 23, 29-50.
[Yadav 2008] Yadav, S.K.; Singla-Pareek, S.L.; Sopory, S.K. An overview on the role of methylglyoxal and glyoxalases in plants (2008), Drug Metabol. Drug Interact., 23, 51-68.
[Lin 2010] Lin, F.; Xu, J.; Shi, J.; Li, H.; Li, B. Molecular cloning and characterization of a novel glyoxalase I gene TaGly I in wheat (Triticum aestivum L.) (2010), Mol. Biol. Rep., 37, 729-735.
[El-Shabrawi 2010] El-Shabrawi, H.; Kumar, B.; Kaul, T.; Reddy, M.K.; Singla-Pareek, S.L.; Sopory, S.K. Redox homeostasis, antioxidant defense, and methylglyoxal detoxification as markers for salt tolerance in Pokkali rice (2010), Protoplasma, 245, 85-96.
[Honek 2014] Honek, J.F. Bacterial glyoxalase I enzymes: structural and biochemical investigations (2014), Biochem. Soc. Trans., 42, 479-484.
[Suttisansanee 2011] Suttisansanee, U.; Lau, K.; Lagishetty, S.; Rao, K.N.; Swaminathan, S.; Sauder, J.M.; Burley, S.K.; Honek, J.F. Structural variation in bacterial glyoxalase I enzymes: investigation of the metalloenzyme glyoxalase I from Clostridium acetobutylicum (2011), J. Biol. Chem., 286, 38367-38374.
[Mustafiz 2014] Mustafiz, A.; Ghosh, A.; Tripathi, A.K.; Kaur, C.; Ganguly, A.K.; Bhavesh, N.S.; Tripathi, J.K.; Pareek, A.; Sopory, S.K.; Singla-Pareek, S.L. A unique Ni2+ -dependent and methylglyoxal-inducible rice glyoxalase I possesses a single active site and functions in abiotic stress response (2014), Plant J., 78, 951-963.